Reaction: 1,2-Diacyl-sn-glycerol(16:0/20:5(5Z,8Z,11Z,14Z,17Z)) + Phosphatidylethanolamine(20:5(5Z,8Z,11Z,14Z,17Z)/16:0) = 1-20:5(5Z,8Z,11Z,14Z,17Z)-2-lysophosphatidylethanolamine + Triacylglycerol (16:0/20:5(5Z,8Z,11Z,14Z,17Z)/16:0)
Not balanced or not checked.
Compounds:
- 1,2-Diacyl-sn-glycerol(16:0/20:5(5Z,8Z,11Z,14Z,17Z)) (MNXM1091517; biggM:12dgr160205n3)
- Phosphatidylethanolamine(20:5(5Z,8Z,11Z,14Z,17Z)/16:0) (MNXM1093900; biggM:pe205n3160)
- 1-20:5(5Z,8Z,11Z,14Z,17Z)-2-lysophosphatidylethanolamine (MNXM1091657; biggM:1agpe205)
- Triacylglycerol (16:0/20:5(5Z,8Z,11Z,14Z,17Z)/16:0) (MNXM1094180; biggM:tag160205n3160)

The same reaction in each source database:
- BiGG: 1-20:5(5Z,8Z,11Z,14Z,17Z)-2-lysophosphatidylethanolamine + Triacylglycerol (16:0/20:5(5Z,8Z,11Z,14Z,17Z)/16:0) = 1,2-Diacyl-sn-glycerol(16:0/20:5(5Z,8Z,11Z,14Z,17Z)) + Phosphatidylethanolamine(20:5(5Z,8Z,11Z,14Z,17Z)/16:0)

Names: Phospholipid: diacylglycerol acyltransferase (16:0/20:5(5Z,8Z,11Z,14Z,17Z)/16:0)

Source identifiers: BiGG PLDAGAT_PALM_EPA_PALM_PE_14_c
MetaNetX MNXR161976
